# 4,21-Dehydrocorynantheine aldehyde
KEGG compound C11679

## Properties
- Formula: C21H23N2O3
- Exact mass: 351.1709
- Mol weight: 351.42

## Reactions
- 4,21-Dehydrocorynantheine aldehyde <=> 4,21-Dehydrogeissoschizine (R05824)
- Dialdehyde + H+ <=> 4,21-Dehydrocorynantheine aldehyde + H2O (R05845)

## Pathways
- Indole alkaloid biosynthesis (map00901)
- Biosynthesis of secondary metabolites (map01110)

## Modules
- Geissoschizine biosynthesis, tryptophan => geissoschizine (M00981)

## Classification
- Phytochemical compounds > Alkaloids > Alkaloids derived from tryptophan and anthranilic acid > Indole alkaloids

## Cross-references
- CAS: 85925-15-1
- PubChem: 13844
- ChEBI: 1737
- J-GLOBAL: J2.775.794D
